Organism: Ralstonia pickettii (strain 12J)

Sub-pathway: L-isoleucine from 2-oxobutanoate
Step 2 of 4: Ketol-acid reductoisomerase (NADP(+)), gene ilvC (Rpic_2226), UniProt B2U7S3, EC 1.1.1.86
  (2R)-2,3-dihydroxy-3-methylbutanoate + NADP(+) = (2S)-2-acetolactate + NADPH + H(+) [RHEA:22068]
  (2R,3R)-2,3-dihydroxy-3-methylpentanoate + NADP(+) = (S)-2-ethyl-2-hydroxy-3-oxobutanoate + NADPH + H(+) [RHEA:13493]
  Cofactors: Mg(2+)
  Function: Involved in the biosynthesis of branched-chain amino acids (BCAA). Catalyzes an alkyl-migration followed by a ketol-acid reduction of (S)-2-acetolactate (S2AL) to yield (R)-2,3-dihydroxy-isovalerate. In the isomerase reaction, S2AL is rearranged via a Mg-dependent methyl migration to produce 3-hydroxy-3-methyl-2-ketobutyrate (HMKB). In the reductase reaction, this 2-ketoacid undergoes a metal-dependent reduction by NADPH to yield (R)-2,3-dihydroxy-isovalerate.
  Evidence for the pathway: by sequence model

Pathway: L-isoleucine biosynthesis (amino-acid biosynthesis) in Ralstonia pickettii (strain 12J).
